TULP2 (tubby like protein 2)
Signalling relations curated in SPIKE. Organism: Homo sapiens.

- Interacts with: MEOX2 (IP) [PMID 16189514, 16713569]; EWSR1 (IP) [PMID 16189514, 16713569]